crotonyl-CoA carboxylase/reductase
Rhea reaction RHEA:28082

Enzyme classification: EC 1.3.1.85, crotonyl-CoA carboxylase/reductase
Equation: (2S)-ethylmalonyl-CoA + NADP(+) = (2E)-butenoyl-CoA + CO2 + NADPH
Left side:
- (2S)-ethylmalonyl-CoA [(S)-ethylmalonyl-CoA(5−)]: CHEBI:60909; formula C26H37N7O19P3S, charge -5; SMILES CC[C@@H](C(=O)[O-])C(=O)SCCNC(=O)CCNC(=O)[C@H](O)C(C)(C)COP(=O)([O-])OP(=O)([O-])OC[C@H]1O[C@@H](n2cnc3c(N)ncnc32)[C@H](O)[C@@H]1OP(=O)([O-])[O-]
- NADP(+) [NADP(3−)]: CHEBI:58349; formula C21H25N7O17P3, charge -3; SMILES NC(=O)c1ccc[n+]([C@@H]2O[C@H](COP(=O)([O-])OP(=O)([O-])OC[C@H]3O[C@@H](n4cnc5c(N)ncnc54)[C@H](OP(=O)([O-])[O-])[C@@H]3O)[C@@H](O)[C@H]2O)c1
Right side:
- (2E)-butenoyl-CoA [crotonoyl-CoA(4−)]: CHEBI:57332; formula C25H36N7O17P3S, charge -4; SMILES C/C=C/C(=O)SCCNC(=O)CCNC(=O)[C@H](O)C(C)(C)COP(=O)([O-])OP(=O)([O-])OC[C@H]1O[C@@H](n2cnc3c(N)ncnc32)[C@H](O)[C@@H]1OP(=O)([O-])[O-]
- CO2 [carbon dioxide]: CHEBI:16526; formula CO2, charge 0; SMILES O=C=O
- NADPH [NADPH(4−)]: CHEBI:57783; formula C21H26N7O17P3, charge -4; SMILES NC(=O)C1=CN([C@@H]2O[C@H](COP(=O)([O-])OP(=O)([O-])OC[C@H]3O[C@@H](n4cnc5c(N)ncnc54)[C@H](OP(=O)([O-])[O-])[C@@H]3O)[C@@H](O)[C@H]2O)C=CC1
Reaction SMILES (left to right): CC[C@@H](C(=O)[O-])C(=O)SCCNC(=O)CCNC(=O)[C@H](O)C(C)(C)COP(=O)([O-])OP(=O)([O-])OC[C@H]1O[C@@H](N2C=NC3=C2N=CN=C3N)[C@H](O)[C@@H]1OP(=O)([O-])[O-].NC(=O)C1=CC=C[N+]([C@@H]2O[C@H](COP(=O)([O-])OP(=O)([O-])OC[C@H]3O[C@@H](N4C=NC5=C4N=CN=C5N)[C@H](OP(=O)([O-])[O-])[C@@H]3O)[C@@H](O)[C@H]2O)=C1>>C/C=C/C(=O)SCCNC(=O)CCNC(=O)[C@H](O)C(C)(C)COP(=O)([O-])OP(=O)([O-])OC[C@H]1O[C@@H](N2C=NC3=C2N=CN=C3N)[C@H](O)[C@@H]1OP(=O)([O-])[O-].O=C=O.NC(=O)C1=CN([C@@H]2O[C@H](COP(=O)([O-])OP(=O)([O-])OC[C@H]3O[C@@H](N4C=NC5=C4N=CN=C5N)[C@H](OP(=O)([O-])[O-])[C@@H]3O)[C@@H](O)[C@H]2O)C=CC1
Status: approved, chemically balanced.

Enzymes curated in Swiss-Prot (1 proteins, 1 organisms):
- Cereibacter sphaeroides (strain ATCC 17023 / DSM 158 / JCM 6121 / CCUG 31486 / LMG 2827 / NBRC 12203 / NCIMB 8253 / ATH 2.4.1.) (Rhodobacter sphaeroides): ccr, Crotonyl-CoA carboxylase/reductase (Q3IZ91; physiological direction right-to-left; experimental; PMID:17548827, PMID:18819910, PMID:19458256)

Literature: PMID:19458256
